MNXR156112: 3 hydroxyacyl CoA dehydratase 3 hydroxy 4Z decenyl CoA

Reaction: 3 Hydroxy 4Z decenoyl CoA (MNXM1091781) = 2 trans 4 cis decadienoyl CoA (MNXM1092831) + H2O (WATER)
Not balanced or not checked.

The same reaction in each source database:
- BiGG ECOAH38 (3 hydroxyacyl CoA dehydratase 3 hydroxy 4Z decenyl CoA): H2O H2O + 2 trans 4 cis decadienoyl CoA = 3 Hydroxy 4Z decenoyl CoA
